alpha-D-ribose-1-phosphate 5-kinase (ATP)
EC 2.7.1.239
Class: Transferases > Transferring phosphorus-containing groups > Phosphotransferases with an alcohol group as acceptor
Systematic name: ATP:alpha-D-ribose-1-phosphate 5-phosphotransferase

[Reaction]
  ATP + alpha-D-ribose-1-phosphate = ADP + alpha-D-ribose 1,5-bisphosphate

[Reactions in KEGG]
  alpha-D-Ribose 1-phosphate + ATP <=> D-Ribose 1,5-bisphosphate + ADP (R13089)

[Substrates]
  ATP; alpha-D-ribose-1-phosphate

[Products]
  ADP; alpha-D-ribose 1,5-bisphosphate

[Pathways]
  Pentose phosphate pathway (map00030)
  Metabolic pathways (map01100)

[Comment]
  The enzyme, characterized from the halophilic archaeon Halopiger xanaduensis, participates in a non-carboxylating pentose bisphosphate pathway for nucleoside degradation, which is found in some halophilic archaea. cf. EC 2.7.1.212, alpha-D-ribose-1-phosphate 5-kinase (ADP).

[Orthologs]
  alpha-D-ribose-1-phosphate 5-kinase (ATP) (K26208)

[History]
  EC 2.7.1.239 created 2022

[References]
  Sato T et al. A non-carboxylating pentose bisphosphate pathway in halophilic archaea. Commun Biol 5:1290 (2022) PMID:36434094
